Akt1s1 (AKT1 substrate 1)
Mus musculus, PhosphoSitePlus regulatory sites

Protein type: Apoptosis
UniProt: Q9D1F4

Modified sites with a known effect (1):
- T247 phosphorylation: LPRPRLNtSDFQKLK | domain PRAS | function: phosphorylation | note: required for phosphorylation of PRAS40 S184 | PMID 20138985
